Reaction: H+ + NADPH + O2 + 4-Chlorophenol <-> H2O + NADP+ + 4-Chlorocatechol (SABIO-RK)
Pathways: Chlorocyclohexane and chlorobenzene degradation; Degradation of aromatic compounds; Metabolic pathways; Microbial metabolism in diverse environments
KEGG Reaction: R05441